Relations of Homo sapiens CARD10 in Comparative Toxicogenomics Database, through Pathway Commons
Gene-to-gene relations here were derived automatically, often by joining two papers through a shared chemical. They need not mean that one gene acts on the other.

CARD10 has its expression controlled by INS [PMID 28628672]; PIK3CA [PMID 20453058]; TP53 [PMID 19946333].
CARD10 is affected by 17beta-estradiol [PMID 19426747, 23019147, 23373633, 31614463]; 2,3,7,8-tetrachlorodibenzodioxine [PMID 20106945, 21632981, 26238291]; 3-isobutyl-1-methyl-7H-xanthine [PMID 28628672]; Aroclor 1254 [PMID 16934159]; Arsenic [PMID 19945496]; CGP 52608 [PMID 28238834]; Copper [PMID 30911355]; FR900359 [PMID 37730182]; S-(1,2-dichlorovinyl)-L-cysteine [PMID 35811015]; aflatoxin B1 [PMID 30157460]; all-trans-retinoic acid [PMID 21934132]; aristolochic acid A [PMID 33212167]; atrazine [PMID 22378314]; belinostat [PMID 27188386]; benzo[a]pyrene [PMID 20064835, 27901495]; benzo[a]pyrene diol epoxide I [PMID 19150397]; bisphenol A [PMID 23019147, 27685785, 32156529]; butan-1-ol [PMID 29432896]; cadmium atom [PMID 35301059, 37325564]; calcitriol [PMID 26485663]; chelator [PMID 30911355]; cisplatin [PMID 27392435]; cyclosporin A [PMID 20106945]; dexamethasone [PMID 28628672]; entinostat [PMID 27188386].
CARD10 is affected by etoposide [PMID 19426747]; genistein [PMID 23019147, 26865667]; hydrogen peroxide [PMID 20044591]; indometacin [PMID 28628672]; isobutanol [PMID 29432896]; lipopolysaccharide [PMID 35811015]; nickel sulfate [PMID 18651567]; o-anisidine [PMID 28089782]; paracetamol [PMID 21420995, 33387578]; raloxifene hydrochloride [PMID 14699072]; silicon dioxide [PMID 34766707]; sodium arsenite [PMID 34032870]; thimerosal [PMID 27188386]; valproic acid [PMID 19101580, 23179753, 25979313, 28001369]; zoledronic acid [PMID 24714768].
CARD10 is in a complex with RORA.